TAF9B: innate immunity interactions
Curated in InnateDB. Organism: Homo sapiens.

APP physically associates with TAF9B (physical association). protein array, PMID 21832049